HDAC5: innate immunity interactions
Curated in InnateDB. Organism: Homo sapiens.

- Complex of 3 interactors (physical association). anti tag coimmunoprecipitation, fibroblast, kidney, PMID 16260608
- GATA3 interacts with HDAC5 (physical association). affinity chromatography technology, PMID 17075044; coimmunoprecipitation, T cell, T-lymphocyte cell line, PMID 17075044
- HDAC5 interacts with FUT7 (physical association; FUT7 dna). chromatin immunoprecipitation assay, T cell, T-lymphocyte cell line, PMID 17075044
- HDAC5 physically interacts with TAB2 (physical interaction). gst pull down, PMID 12150997; pull down, PMID 12150997
- NFKBIA physically interacts with HDAC5 (physical interaction). anti tag coimmunoprecipitation, kidney cell line, PMID 15536134; coimmunoprecipitation, kidney cell line, PMID 15536134